OSH6 (Oxysterol-binding protein homolog 6, Q02201), Saccharomyces cerevisiae S288c
============================================================

Lipid metabolism enzyme curated in SwissLipids (SLP:000000525). Curated reactions: 1.

1. 1,2-diacyl-sn-glycero-3-phospho-L-serine => 1,2-diacyl-sn-glycero-3-phospho-L-serine (RHEA:38664)